# THO complex subunit 1
KEGG ortholog K12878
Symbol: THOC1

Pathways
* Nucleocytoplasmic transport (map03013)
* Spliceosome (map03040)

Diseases
* Deafness, autosomal dominant (H00604)

Functional classification
* KEGG Orthology (KO) > Brite Hierarchies > Protein families: genetic information processing > Messenger RNA biogenesis
* KEGG Orthology (KO) > Brite Hierarchies > Protein families: genetic information processing > Spliceosome
* Messenger RNA biogenesis > Eukaryotic type > mRNA surveillance and transport factors > Transport factors > TREX complex
* Spliceosome > Complex C > Other components > EJC/TREX
* Spliceosome > Other splicing related proteins > Spliceosome associated proteins (SAPs) > TREX complex

Genes in model organisms
* Homo sapiens (human): THOC1
* Mus musculus (house mouse): Thoc1
* Drosophila melanogaster (fruit fly): Hpr1
* Caenorhabditis elegans (nematode): thoc-1
* Arabidopsis thaliana (thale cress): THO1
* Rattus norvegicus (rat): Thoc1, Da2-19
* Danio rerio (zebrafish): thoc1
* Schizosaccharomyces pombe (fission yeast): tho1
* Oryza sativa japonica (Japanese rice): 4331353

Cross-references
* TC: 3.A.22.1

References
* Boyne JR et al. Recruitment of the complete hTREX complex is required for Kaposi's sarcoma-associated herpesvirus intronless mRNA nuclear export and virus replication. PLoS Pathog 4:e1000194 (2008) doi:10.1371/journal.ppat.1000194
